SBML model, repository ICB-DCM/solverstudy: ma

Organism: Dictyostelium discoideum

Compartments: compartment (size 1)

Species
- ACA: initial 3.39; InterPro IPR008172
- CAR1: initial 2.45; UniProt P13773 carA-1
- ERK2: initial 1.13; UniProt Q54QB1 erkB; InterPro IPR008349
- PKA: initial 1.6; UniProt Q01386 mcb; InterPro IPR002373
- REGA: initial 0.9; UniProt Q23917 regA
- excAMP: initial 0.48; CHEBI:17489; KEGG C000575
- incAMP: initial 1.2; CHEBI:17489; KEGG C000575

Reactions
1. v1: (nothing) => ACA
   modifier: CAR1 (raises the rate)
   rate = k1 * CAR1
   GO:0045858
2. v10: incAMP => (nothing)
   modifier: REGA (raises the rate)
   rate = k10 * REGA * incAMP
   GO:0006198
3. v11: (nothing) => excAMP
   modifier: ACA (raises the rate)
   rate = k11 * ACA
   GO:0006171
4. v12: excAMP => (nothing)
   rate = k12 * excAMP
   GO:0006198
5. v13: (nothing) => CAR1
   modifier: excAMP (raises the rate)
   rate = k13 * excAMP
   GO:0045858
6. v14: CAR1 => (nothing)
   rate = k14 * CAR1
   GO:0045857
7. v2: ACA => (nothing)
   modifier: PKA (raises the rate)
   rate = k2 * ACA * PKA
   GO:0045857
8. v3: (nothing) => PKA
   modifier: incAMP (raises the rate)
   rate = k3 * incAMP
   GO:0045858
9. v4: PKA => (nothing)
   rate = k4 * PKA
   GO:0045857
10. v5: (nothing) => ERK2
   modifier: CAR1 (raises the rate)
   rate = k5 * CAR1
   GO:0045858
11. v6: ERK2 => (nothing)
   modifier: PKA (raises the rate)
   rate = k6 * PKA * ERK2
   GO:0045857
12. v7: (nothing) => REGA
   rate = k7
   GO:0045858
13. v8: REGA => (nothing)
   modifier: ERK2 (raises the rate)
   rate = k8 * ERK2 * REGA
   GO:0045857
14. v9: (nothing) => incAMP
   modifier: ACA (raises the rate)
   rate = k9 * ACA
   GO:0006171

Parameters
k1 = 2; k10 = 0.8; k11 = 0.7; k12 = 4.9; k13 = 23; k14 = 4.5; k2 = 0.9; k3 = 2.5; k4 = 1.5; k5 = 0.6; k6 = 0.8; k7 = 1
k8 = 1.3; k9 = 0.3